Pathway: lipoprotein biosynthesis (diacylglyceryl transfer)
Organism: Staphylococcus aureus (strain MSSA476)

Class: Protein modification

Member: Phosphatidylglycerol--prolipoprotein diacylglyceryl transferase, gene lgt (SAS0726), UniProt Q6GB69, EC 2.5.1.145
  L-cysteinyl-[prolipoprotein] + a 1,2-diacyl-sn-glycero-3-phospho-(1'-sn-glycerol) = an S-1,2-diacyl-sn-glyceryl-L-cysteinyl-[prolipoprotein] + sn-glycerol 1-phosphate + H(+) [RHEA:56712]
  Location: Cell membrane; Multi-pass membrane protein
  Evidence for the pathway: by sequence model
